methylarsonous acid + S-adenosyl-L-methionine = dimethylarsinate + S-adenosyl-L-homocysteine + 2 H(+)
Rhea reaction RHEA:11684

Left side:
- methylarsonous acid: CHEBI:17826; formula CH5AsO2, charge 0; SMILES C[As](O)O
- S-adenosyl-L-methionine [S-adenosyl-L-methionine zwitterion]: CHEBI:59789; formula C15H23N6O5S, charge 1; SMILES C[S+](CC[C@H]([NH3+])C(=O)[O-])C[C@H]1O[C@@H](n2cnc3c(N)ncnc32)[C@H](O)[C@@H]1O
Right side:
- dimethylarsinate: CHEBI:16223; formula C2H6AsO2, charge -1; SMILES C[As](C)(=O)[O-]
- S-adenosyl-L-homocysteine [S-adenosyl-L-homocysteine zwitterion]: CHEBI:57856; formula C14H20N6O5S, charge 0; SMILES Nc1ncnc2c1ncn2[C@@H]1O[C@H](CSCC[C@H]([NH3+])C(=O)[O-])[C@@H](O)[C@H]1O
- 2 x H(+) [hydron]: CHEBI:15378; formula H, charge 1; SMILES [H+]
Reaction SMILES (left to right): C[As](O)O.C[S+](CC[C@H]([NH3+])C(=O)[O-])C[C@H]1O[C@@H](N2C=NC3=C2N=CN=C3N)[C@H](O)[C@@H]1O>>C[As](C)(=O)[O-].NC1=NC=NC2=C1N=CN2[C@@H]1O[C@H](CSCC[C@H]([NH3+])C(=O)[O-])[C@@H](O)[C@H]1O.[H+].[H+]
Status: approved, chemically balanced.
Cross-references: Reactome R-HSA-5696213.2; Reactome R-HSA-6800149.2
Comment: Replaced by RHEA:69432, RHEA:69460, and RHEA:69464

Enzymes curated in Swiss-Prot (2 proteins, 2 organisms):
- Homo sapiens (Human): HEMK2, Methyltransferase HEMK2 (Q9Y5N5; experimental; PMID:21193388, PMID:25997655)
- Mus musculus (Mouse): Hemk2, Methyltransferase HEMK2 (Q6SKR2; by similarity)
